PtdEtn synthesis pathways in Plasmodium and yeast
Identification of Gene Encoding Plasmodium knowlesi Phosphatidylserine Decarboxylase by Genetic Complementation in Yeast and Characterization of in Vitro Maturation of Encoded Enzyme. Jae-Yeon Choi, et al. J Biol Chem. 2012 Jan 2;287(1):222-232. PMC3249073, F1

PtdEtn synthesis pathways in Plasmodium and yeast. PtdEtn synthesis in Plasmodium occurs through two major pathways, the serine decarboxylase-CDP-ethanolamine pathway and the PtdSer decarboxylation pathway. The major enzymes executing reactions within these pathways are shown in boxes. In the serine decarboxylase-CDP-ethanolamine pathway, serine is decarboxylated by an unidentified serine decarboxylase (SD) to form ethanolamine. Serine decarboxylation is unique to malarial parasites and plants. Ethanolamine formed through this reaction is sequentially converted into phosphoethanolamine (P-Etn), CDP-ethanolamine (CDP-Etn), and PtdEtn by ethanolamine kinase (EK), ethanolamine-phosphate cytidylyltransferase (ECT), and ethanolamine phosphotransferase (EPT). In Plasmodium, P-Etn can be sequentially methylated to form phosphomonomethylethanolamine (P-MMe), phosphodimethylethanolamine (P-DMe), and phosphocholine (P-Cho) by a single phosphoethanolamine methyltransferase (PMT). The resultant phosphocholine is further metabolized by a choline-phosphate cytidylytransferase (CCT) and choline phosphotransferase (CPT) to produce CDP-Cho and PtdCho, respectively. In the PtdSer decarboxylation pathway, serine is incorporated into phosphatidylserine (PtdSer) by PtdSer synthase (PSS) and subsequently decarboxylated to form PtdEtn by PtdSer decarboxylase (PSD). In contrast to Plasmodium, yeast sequentially methylate PtdEtn via the action of the phospholipid methyltransferases, PEM1 and PEM2, to produce PtdCho. The black arrows show the parasite pathways, and the gray arrows show the yeast pathways. The enzymes catalyzing each step of the pathway are enclosed by boxes.

Possible Homo sapiens genes, matched automatically to the figure's text: MME, ECT, NHS, PSS, PSD
